2'-5' RNA ligase (ligT, PA2861)

Organism: Pseudomonas aeruginosa PAO1
Location: Unknown
General function: RNA metabolic process
Specific function: 2'-5'-RNA ligase activity, catalytic activity